Aoc3 (MGI:MGI:1306797)
Organism: Mus musculus
Type: Gene Ontology causal activity model
Gene products: Aoc3

Activities:
1. primary methylamine oxidase activity, enabled by Aoc3 [direct assay: PMID 14968297]
Other statements:
- Aoc3 (located in plasma membrane) [direct assay: PMID 14968297]